ABZ1 (SGD:S000005316)
Organism: Saccharomyces cerevisiae S288C
Type: Gene Ontology causal activity model

Annotated activities:
- ABZ1 has aminodeoxychorismate synthase activity [sequence similarity: PMID 8346682]
- ABZ1 acts in 4-aminobenzoate biosynthetic process [mutant phenotype: PMID 8346682]
Other statements:
- ABZ1 (located in cytoplasm) [high throughput direct assay: PMID 14562095]